Organism: Bos taurus
Type: enzyme
General function: Translation, ribosomal structure and biogenesis

Associated metabolites:
Zinc

Protein: TRMT1 protein (gene TRMT1, UniProt A6QP09, BMDBP02393)